Curated chemical-gene interactions, Comparative Toxicogenomics Database
Organism: Apis mellifera

Interactions in context:
- the compound inhibits the reaction [gamma-Aminobutyric Acid binds to and results in increased activity of RDL protein] (PMID 27288983)

Compound: fipronil (MeSH C082360)
